FOXK1
Organism: Homo sapiens
Identifier: P85037
Protein name: Forkhead box protein K1

Regulation collected from pathway and interaction resources:
1. SOX15 (Transcription factor SOX-15) induces transcription of FOXK1 [ExTRI, NTNU.Curated; PMID 17363903]
2. hsa-miR-612 targets the mRNA of FOXK1 [miRTarBase; PMID 33027786]
3. Binding partners, no direction known: BAP1 [HINT, InnateDB; PMID 19615732, 25451922, 33961781]; IRF2 [HINT, InnateDB, IntAct; PMID 21903422, 33961781]; YWHAB [HINT, SPIKE; PMID 33961781, 35271311, 17353931]

Intercellular roles and location: intracellular